# XPNPEP1
Organism: Homo sapiens
Identifier: Q9NQW7
Protein name: Xaa-Pro aminopeptidase 1

Regulation collected from pathway and interaction resources:
- MAPK9 (Mitogen-activated protein kinase 9) acts on XPNPEP1 [HPRD, PhosphoPoint, SPIKE; PMID 16169070]
- AR (Androgen receptor) regulates transcription of XPNPEP1 [HTRIdb; PMID 20610535]
- Binding partners, no direction known: POLA2 [HPRD, SPIKE; PMID 16169070]; RINT1 [HPRD, SPIKE; PMID 16169070, 17145710]

Intercellular roles and location: intracellular, receptor